A drug

Properties
  Source: Forsythia suspensa, Forsythia viridissima
  Component: Oleanolic acid, Arctigenin, Arctiin, Betulinic acid, Ursolic acid, Phillygenin, d-Pinoresinol, Phillyrin, Rengyol, beta-Hydroxyacteoside, Forsythiaside, Acteoside, Suspensaside, Rutin, Quercitrin, Caffeic acid glycoside, Alcohols, (-)-Pinoresinol glucoside, Matairesinol, Forsythide, Forsychide mathylester, Matairesinoside

Efficacy
  Antibacterial, Anti-inflammatory

This drug is Forsythia fruit (JP19).
KEGG drug D04674
Also called: Powdered forsythia fruit (Non-JPS)

Classification
  Therapeutic category of drugs in Japan > 5  Crude drugs and Chinese medicine formulations > 51  Crude drugs > 510  Crude drugs > 5100  Crude drugs
  Risk category of Japanese OTC drugs > Second-class OTC drugs > Crude drugs > Forsythia fruit
  Risk category of Japanese OTC drugs > Third-class OTC drugs > Crude drugs > Forsythia fruit
  Traditional Chinese Medicine in Japan > Crude drugs > Drugs for clearing heat > Drugs for clearing heat
  Traditional Chinese Medicine in Japan > Crude drugs > Drugs for pus discharge > Drugs for pus discharge
  Crude drugs > Dicot plants: asterids > Oleaceae (olive family)
  Drugs listed in the Japanese Pharmacopoeia > Crude drugs
  Drugs listed in the Japanese Pharmacopoeia > Crude drugs (non-JPS)

Comment
  Oleaceae (olive family) Forsythia fruit
  Major component: Forsythiaside
  Therapeutic category: 5100
  Product: D04674<JP>

Cross-references
  PubChem: 17398135
